Beta-amyloid-precursor-proteins (cpd22461) in ModelSEED biochemistry

Synonyms: a beta-amyloid precursor protein

MetaCyc Beta-amyloid-precursor-proteins

Consumed in:
- Beta-amyloid-precursor-proteins <=> Beta-cleaved-C-terminal-APP-Peptide + Beta-cleaved-soluble-APP (rxn22057, EC 3.4.23.45)
- H2O + Beta-amyloid-precursor-proteins <=> Beta-cleaved-C-terminal-APP-Peptide + Beta-cleaved-soluble-APP (rxn47683, EC 3.4.23.45, 3.4.23.46)